# RPS6KA2
Organism: Homo sapiens
Identifier: Q15349
Protein name: Ribosomal protein S6 kinase alpha-2

Regulation collected from pathway and interaction resources:
MAPK1 (Mitogen-activated protein kinase 1) activates RPS6KA2 [Cui2007, HINT, HPRD, HuRI, InnateDB, IntAct, KEGG-MEDICUS, Macrophage, NetPath, SIGNOR, SPIKE, Wang; PMID 12832467, 25852190, 32707033, 33961781, 34591642, 35271311, 8939914, 9915826, 32296183, 17906627, 19282669]
MAPK3 (Mitogen-activated protein kinase 3) activates RPS6KA2 [Cui2007, HINT, HPRD, InnateDB, IntAct, KEGG-MEDICUS, Lit-BM-17, Macrophage, NetPath, SIGNOR, SPIKE, Wang; PMID 12832467, 32707033, 33961781, 9155018, 8939914, 25241761, 23602568, 17906627]
RPS6KA2 (Ribosomal protein S6 kinase alpha-2) acts on RPS6KA2 [BioGRID, HPRD, HPRD-phos, NetPath, PhosphoSite, iPTMnet; PMID 7623830, 17192257, 12832467, 16337591, 7642538]
PDPK1 (3-phosphoinositide-dependent protein kinase 1) activates RPS6KA2 [Cui2007, Macrophage, Wang, dbPTM, iPTMnet; PMID 17906627, 10480933, 17192257, 19369195]
MTOR (Serine/threonine-protein kinase mTOR) activates RPS6KA2 [SIGNOR, SPIKE; PMID 20602111, 15060135]
RPS6KA1 (Ribosomal protein S6 kinase alpha-1) acts on RPS6KA2 [HINT, Reactome; PMID 32707033, 33961781]
RPS6KA3 (Ribosomal protein S6 kinase alpha-3) acts on RPS6KA2 [HINT, Reactome; PMID 32707033, 33961781]
MAP2K1 (Dual specificity mitogen-activated protein kinase kinase 1) activates RPS6KA2 [Cui2007, HPRD, Wang; PMID 8939914]
SYK (Tyrosine-protein kinase SYK) activates RPS6KA2 [DIP, Wang; PMID 9218456]
Signalling regulators without a cited paper, each activates RPS6KA2: ACVR1, CDK5, CDKL5, HIPK1, HIPK4, MAP2K2, MAP3K14, NEK2, PIM2, PLK1, PRKAA2, PRKCZ, PRKG1, SRPK2, TESK2, TGFBR2, WNK1 [PhosphoNetworks, Wang]; BTK, DDR1, PAK1, PRP4K, RPS6KA4 [Wang]; CSF1R, MAPK7, MAPK9 [Cui2007, Wang]
AR (Androgen receptor) regulates transcription of RPS6KA2 [HTRIdb; PMID 20610535]
FOXP3 (Forkhead box protein P3) regulates transcription of RPS6KA2 [HTRIdb; PMID 20554955]
Transcription factors without a cited paper, each regulates transcription of RPS6KA2: MYC [JASPAR, ReMap, RegNetwork, TRED, DoRothEA confidence B]
644243 inhibits RPS6KA2 [SIGNOR; PMID 31505737]
Phosphorylation at Ser218 by PDPK1 [dbPTM; PMID 10480933, 17192257, 19369195]; RPS6KA2 [HPRD, KEA, PhosphoSite; PMID 17192257]
Phosphorylation at Thr222 by RPS6KA2 [HPRD, KEA; PMID 17192257]
Phosphorylation at Ser226 by RPS6KA2 [HPRD, KEA, PhosphoSite, phosphoELM; PMID 17192257]
Phosphorylation at Thr230 by RPS6KA2 [HPRD, KEA, PhosphoSite; PMID 17192257]
Phosphorylation at Thr570 by RPS6KA2 [PhosphoSite]
Binding partners, no direction known: CSNK2B [HINT, IntAct, SPIKE; PMID 32707033, 33961781, 21988832, 15940255]; SCRIB [HINT, IntAct; PMID 29144123, 30126976]; SCRIB [HINT, IntAct; PMID 29144123, 30126976]

Intercellular roles and location: intracellular, receptor, transmembrane
NetPath pathways: Epidermal growth factor receptor (EGFR); Fibroblast growth factor-1 (FGF1); Interleukin-6 (IL-6); Leptin; Prolactin